Reaction: AH2 (MNXM1105763) + androst-4-ene-3,17-dione (MNXM730402) = A (MNXM35) + 5alpha-androstan-3,17-dione (MNXM730559)
Not balanced or not checked.

The same reaction in each source database:
- Rhea: 5alpha-androstan-3,17-dione + A = androst-4-ene-3,17-dione + AH2

Names: 3-oxo-5alpha-steroid 4-dehydrogenase (acceptor)
EC numbers: 1.3.99.5 (3-oxo-5alpha-steroid 4-dehydrogenase (acceptor))
Source identifiers: Rhea 51048
MetaNetX MNXR189498
